Regulon: HrcA regulon
Organism: Chloroflexus sp. Y-400-fl
Source: RegPrecise 3
Regulator type: Transcription factor
Regulation mode: repressor
Size: 6 genes in 2 operons
Method: comparative genomics reconstruction; positions are relative to the first gene's start codon
Biological process: Heat shock response
Effector: Heat shock
Regulator family: HrcA
Regulator locus tag: Chy400_2238
Regulog: HrcA - Chloroflexia

Regulated operons:
Operon hrcA-grpE-dnaK-dnaJ
  Site: TTAGCACTCTCACCTCACGAGTGCTAA at -55 (score 7.4)
  hrcA (Chy400_2238): Heat-inducible transcription repressor HrcA
  grpE (Chy400_2237): Heat shock protein GrpE
  dnaK (Chy400_2236): Chaperone protein DnaK
  dnaJ (Chy400_2235): Chaperone protein DnaJ
Operon groES-groEL
  Sites: CTAGCAATCTCTAACGTCGAGTGCTAA at -156 (score 6); TTAGCACTCTCGACGTGACAGTGCTAA at -83 (score 7.4)
  groES (Chy400_2961): Heat shock protein 60 family co-chaperone GroES
  groEL (Chy400_2960): Heat shock protein 60 family chaperone GroEL
